# SPS1

Organism: Saccharomyces cerevisiae
Source: iPTMnet
Note: the organism is that of the substrates

Substrates (phosphorylation sites) (1):
- HHF1 (histone H4): S2 (PhosphoGRID); PMID 15823538, 16135807, 16980586
